2-(2-aminoethyl)thiazole
Gallus gallus, Comparative Toxicogenomics Database, MeSH C029345

Interactions in context:
- 2-(2-aminoethyl)thiazole binds to and results in increased activity of HRH1 protein (PMID 12065605)
